Pathway figure: Dual prey-inactivation strategy of the venom of C
Paper: The Dual Prey-Inactivation Strategy of Spiders—In-Depth Venomic Analysis of Cupiennius salei. Lucia Kuhn-Nentwig, et al. Toxins (Basel). 2019 Mar;11(3):167. PMC6468893, F10
Text mining of the figure suggests these Homo sapiens genes: KCP, PAM, ACE

Caption: Dual prey-inactivation strategy of the venom of C. salei based on specific (left) and unspecific (right) venom pathways. Main interactions of the major venom components are shown in the venom gland (upper half) and, after venom injection, in the target organism (lower half). The specific pathway, mainly based on neurotoxins and other compounds, usually leads to death. The unspecific or metabolic pathway, based on a variety of regulatory elements, disturbs homeostasis or leads to hyperglycemia. The thickness of the gray arrows indicates the estimated impact on the prey. Dashed lines represent vague or uninvestigated connections (for further details compare text). ACE, angiotensin-converting enzyme; CRISPs, Cysteine-rich secretory proteins; CST, cystatin; CsTx, Cupiennius salei toxins; HYAL, hyaluronidase; IGFBP-rP1, insulin-like growth factor-binding protein-related protein 1; KCP, Kunitz domain-containing protein; LRR, leucine-rich repeat domain-containing protein; PAM, peptidylglycine α-amidating monooxygenase; PDI, protein disulfide isomerase; PLA2, phospholipase A2; SMMC, small molecular mass compounds; TL5A, tachylectin 5A-like protein; TT1LP, thyroglobulin type-1 domain-like protein.
